L-cysteine + glyoxylate = 2-oxo-3-sulfanylpropanoate + glycine
Rhea reaction RHEA:81631

Participants:
- L-cysteine [L-cysteine zwitterion]: CHEBI:35235; formula C3H7NO2S, charge 0; SMILES [NH3+][C@@H](CS)C(=O)[O-]
- glyoxylate: CHEBI:36655; formula C2HO3, charge -1; SMILES O=CC(=O)[O-]
- 2-oxo-3-sulfanylpropanoate [3-mercaptopyruvate]: CHEBI:57678; formula C3H3O3S, charge -1; SMILES O=C([O-])C(=O)CS
- glycine [glycine zwitterion]: CHEBI:57305; formula C2H5NO2, charge 0; SMILES [NH3+]CC(=O)[O-]
Reaction SMILES (left to right): [NH3+][C@@H](CS)C(=O)[O-].[H]C(=O)C(=O)[O-]>>O=C([O-])C(=O)CS.[NH3+]CC(=O)[O-]
Status: approved, chemically balanced.
Specific form of: an L-alpha-amino acid + glyoxylate = a 2-oxocarboxylate + glycine (RHEA:81619)

Literature: PMID:38593075
